# Menstrual cycle-dependent periodic fever
KEGG disease H02773
Category: Endocrine and metabolic disease

Menstrual cycle-dependent periodic fever (PFMCD) is a rare disease characterized by recurrent high fever with each menstrual cycle. It has been reported mutations in HTR1A cause this disease. HTR1A encodes the serotonin receptor 1A that plays a critical role in serotonergic transmission.

Genes:
* HTR1A (5-hydroxytryptamine receptor 1A)

Pathways:
* Serotonergic synapse (hsa04726)
* Neuroactive ligand signaling (hsa04082)

Networks:
* Neuroactive ligand signaling (nt06544)

Classification:
* Human diseases in ICD-11 classification > 05 Endocrine, nutritional or metabolic diseases > Endocrine diseases > 5B3Y  Other specified endocrine diseases
* Pathway-based classification of diseases > Cellular process > nt06544  Neuroactive ligand signaling

Cross-references:
* ICD-11: 5B3Y
* OMIM: 614674

References:
* Jiang YC et al. Menstrual cycle-dependent febrile episode mediated by sequence-specific repression of poly(ADP-ribose) polymerase-1 on the transcription of the human  serotonin receptor 1A gene. Hum Mutat 33:209-17 (2012) doi:10.1002/humu.21622
